Reaction: dTDP-4-dehydro-6-deoxy-alpha-D-glucopyranose:dTDP-3-dehydro-6-deoxy-alpha-D-glucopyranose isomerase
KEGG reaction R06424

[Equation]
dTDP-4-oxo-6-deoxy-D-glucose <=> dTDP-3-oxo-6-deoxy-D-glucose

[Compounds]
* dTDP-4-oxo-6-deoxy-D-glucose (C11907, C16H24N2O15P2)
* dTDP-3-oxo-6-deoxy-D-glucose (C11908, C16H24N2O15P2)

[Substrate-product pairs]
* dTDP-4-oxo-6-deoxy-D-glucose / dTDP-3-oxo-6-deoxy-D-glucose (RC01513)

[Pathways]
* Polyketide sugar unit biosynthesis (map00523)
* Biosynthesis of various nucleotide sugars (map00541)
* Metabolic pathways (map01100)
* Biosynthesis of secondary metabolites (map01110)
* Biosynthesis of nucleotide sugars (map01250)

[Modules]
* dTDP-D-mycaminose biosynthesis (M00796)
* dTDP-Qui3NAc biosynthesis, Glc-1P => dTDP-Qui3NAc (M01024)

[Enzymes]
* TDP-4-oxo-6-deoxy-alpha-D-glucose-3,4-oxoisomerase (dTDP-3-dehydro-6-deoxy-alpha-D-glucopyranose-forming) (EC 5.3.2.4)

[Orthologs]
* TDP-4-oxo-6-deoxy-alpha-D-glucose-3,4-oxoisomerase (tyl1a, K19853)
* TDP-4-oxo-6-deoxy-alpha-D-glucose-3,4-oxoisomerase (qdtA, K24249)

[Cross-references]
* RHEA: 31842
